Organism: Pseudoalteromonas translucida (strain TAC 125)

Member: Anhydro-N-acetylmuramic acid kinase, gene anmK (PSHAb0124), UniProt Q3ICY1, EC 2.7.1.170
  1,6-anhydro-N-acetyl-beta-muramate + ATP + H2O = N-acetyl-D-muramate 6-phosphate + ADP + H(+) [RHEA:24952]
  Function: Catalyzes the specific phosphorylation of 1,6-anhydro-N-acetylmuramic acid (anhMurNAc) with the simultaneous cleavage of the 1,6-anhydro ring, generating MurNAc-6-P. Is required for the utilization of anhMurNAc either imported from the medium or derived from its own cell wall murein, and thus plays a role in cell wall recycling.
  Evidence for the pathway: by sequence model

Pathway: peptidoglycan recycling (cell wall biogenesis) in Pseudoalteromonas translucida (strain TAC 125).
